One subsystem of Published model iJS747, a genome-scale metabolic model of Geobacter sulfurreducens PCA: 1 reaction and 1 gene.
The model file names no subsystems; reactions are grouped by the subsystem or pathway that their identifiers have in BiGG, VMH, KEGG or MetaCyc, so a group may be only a fragment of its pathway.

reaction | equation | compartment | EC | gene rule | PMID
phosphoribosylanthranilate isomerase | pran <-> 2cpr5p | cytoplasm | 5.3.1.24 | GSU2378 | -

Subsystem: Phenylalanine, tyrosine and tryptophan biosynthesis